Starch and sucrose metabolism (pathway)

ModelSEED model template for Gram-negative bacteria, version 7. Each reaction is followed by the functional roles that bring it into a model.

H2O + Maltose => 2 D-Glucose (rxn00022; conditional)
  requires: Alpha-glucosidase (EC 3.2.1.20) OR Maltodextrin glucosidase (EC 3.2.1.20) OR Alpha-glucosidase (EC 3.2.1.20) (Maltase)
D-Glucose + ADPglucose <=> ADP + TRHL (rxn13954; conditional)
H2O + TRHL <=> 2 D-Glucose (rxn00007; conditional)
  requires: Trehalase (EC 3.2.1.28) OR Cytoplasmic trehalase (EC 3.2.1.28) OR Periplasmic trehalase (EC 3.2.1.28)
Phosphate + Maltose <=> D-Glucose + beta-D-Glucose 1-phosphate (rxn01132; conditional)
  requires: Trehalose phosphorylase (EC 2.4.1.64) AND Maltose phosphorylase (EC 2.4.1.8)
beta-D-Glucose 1-phosphate <=> beta-D-Glucose 6-phosphate (rxn01967; conditional)
  requires: Beta-phosphoglucomutase (EC 5.4.2.6)
H2O + UDP-glucose => 2 H+ + Glucose-1-phosphate + UMP (rxn00212; conditional)
  requires: UDP-sugar hydrolase (EC 3.6.1.45)
ATP + H+ + Glucose-1-phosphate => ADP + alpha-D-glucose-1,6-biphosphate (rxn00696; conditional)
UDP-glucose + D-fructose-6-phosphate <=> UDP + 6-Phosphosucrose (rxn00553; conditional)
  requires: Sucrose phosphate synthase OR sucrose-phosphate synthase (EC 2.4.1.14)
H2O + 6-Phosphosucrose => Phosphate + Sucrose (rxn00578; conditional)
  requires: Sucrose-phosphate phosphatase
Phosphate + Sucrose <=> D-Fructose + Glucose-1-phosphate (rxn00577; conditional)
  requires: Sucrose phosphorylase (EC 2.4.1.7)
UDP-glucose + D-Fructose <=> UDP + Sucrose (rxn00579; conditional)
FAD + H+ + Sucrose <=> FADH2 + 3-Ketosucrose (rxn00580; conditional)
H2O + ADPglucose <=> AMP + 2 H+ + Glucose-1-phosphate (rxn00697; conditional)
2 H+ + 2 Glucose-1-phosphate <=> D-Glucose + alpha-D-glucose-1,6-biphosphate (rxn00705; conditional)
H2O + Celloheptaose <=> D-Glucose + Cellohexaose (rxn03487; conditional)
H2O + Cellohexaose <=> D-Glucose + Cellopentaose (rxn03488; conditional)
H2O + Cellopentaose <=> D-Glucose + Cellotetraose (rxn02696; conditional)
H2O + Cellotetraose <=> D-Glucose + Cellotriose (rxn02695; conditional)
H2O + Cellotriose <=> D-Glucose + CELB (rxn01051; conditional)
  requires: putative cellulose 1,4-beta-cellobiosidase AND 1,4-beta-cellobiosidase
H2O + CELB => 2 beta-D-Glucose (rxn00020; conditional)
H2O + GDP-glucose <=> 2 H+ + Glucose-1-phosphate + GMP (rxn00919; conditional)
H+ + Glucose-1-phosphate + 1,3-Bisphospho-D-glycerate <=> 3-Phosphoglycerate + alpha-D-glucose-1,6-biphosphate (rxn01215; conditional)
Maltose <=> TRHL (rxn01134; conditional)
  requires: Trehalose synthase (EC 5.4.99.16)
Phosphate + TRHL <=> D-Glucose + beta-D-Glucose 1-phosphate (rxn01966; conditional)
  requires: Trehalose phosphorylase (EC 2.4.1.64) AND Maltose phosphorylase (EC 2.4.1.8)
H2O + Trehalose 6-phosphate <=> D-Glucose + D-glucose-6-phosphate (rxn00606; conditional)
  requires: Trehalose-6-phosphate hydrolase (EC 3.2.1.93)
Phosphate + CELB <=> D-Glucose + Glucose-1-phosphate (rxn00698; conditional)
  requires: cellobiose phosphorylase (EC 2.4.1.20)
H2O + Starch <=> D-Glucose + Amylose (rxn06094; conditional)
Phosphate + Starch <=> Glucose-1-phosphate + Amylose (rxn06096; conditional)
H2O + Cyclomaltodextrin <=> Maltodextrin (rxn06316; conditional)
Maltose + Protein N-pros-phosphohistidine <=> maltose-6-phosphate + Protein histidine (rxn06592; conditional)
H2O + maltose-6-phosphate => D-Glucose + D-glucose-6-phosphate (rxn00607; conditional)
  requires: Maltose-6'-phosphate glucosidase (EC 3.2.1.122)
H2O + CELB => 2 D-Glucose (rxn00222; conditional)
  requires: Beta-glucosidase (EC 3.2.1.21) OR Periplasmic beta-glucosidase (EC 3.2.1.21)
H2O + Trehalose 6-phosphate => Phosphate + TRHL (rxn02004; conditional)
  requires: Trehalose-6-phosphate phosphatase (EC 3.1.3.12)
TRHL + Protein N-pros-phosphohistidine <=> Trehalose 6-phosphate + Protein histidine (rxn11965; conditional)
H2O + 6-Phosphosucrose <=> D-glucose-6-phosphate + D-Fructose (rxn02760; conditional)
  requires: Sucrose-6-phosphate hydrolase (EC 3.2.1.B3)
Sucrose + Protein N-pros-phosphohistidine <=> 6-Phosphosucrose + Protein histidine (rxn05899; conditional)